S-adenosyl-L-methionine zwitterion (Homo sapiens): relations recorded in HumanCyc
These relations were computed from reaction records, so a cited paper may support only one of the underlying steps.

S-adenosyl-L-methionine zwitterion is used to produce (8S)-3',8-cyclo-7,8-dihydroguanosine 5'-triphosphate(4-); (R)-S-adenosyl-L-methionine; 1-methylnicotinamide [PMID 8182091, 8575745, 17641676, 24717514]; 2-decaprenyl-6-methoxyphenol; 2-methoxy-6-(all-trans-heptaprenyl)phenol; 2-methoxy-6-(all-trans-nonaprenyl)phenol; 2-methoxy-6-(all-trans-octaprenyl)phenol; 2-methoxy-6-(all-trans-polyprenyl)phenol; 3-Methoxy-5-methylphenol; N-Methylnicotinium [PMID 2897456]; N-methylphenylethanolaminium; Protein L-isoaspartate methyl ester; acceptor; coenzyme A(4-); guaiacols; phosphatidyl-N-methylethanolamine; sarcosine zwitterion [PMID 15340920].
S-adenosyl-L-methionine zwitterion reacts with (R)-nicotinium(1+) [PMID 2897456]; 3-(all-trans-decaprenyl)benzene-1,2-diol; 3-(all-trans-heptaprenyl)benzene-1,2-diol; 3-(all-trans-nonaprenyl)benzene-1,2-diol; 3-(all-trans-octaprenyl)benzene-1,2-diol; a catechol; acetyl-CoA(4-); amine; glycine zwitterion [PMID 15340920]; hydrogen donor; nicotinamide [PMID 8182091, 8575745, 17641676, 24717514]; orcinol; phenylethanolaminium; phosphatidylethanolamine; purine-6-thiol [PMID 8561894, 9177237, 10331075, 13981612, 15788214, 16267626 and 2 more].